2-(3'-methylthio)hexylmalate hydroxymutase
KEGG reaction R08641

Equation
2-(6'-Methylthio)hexylmalic acid <=> 3-(6'-Methylthio)hexylmalic acid

Compounds
2-(6'-Methylthio)hexylmalic acid (C17226, C11H20O5S)
3-(6'-Methylthio)hexylmalic acid (C17227, C11H20O5S)

Substrate-product pairs
2-(6'-Methylthio)hexylmalic acid / 3-(6'-Methylthio)hexylmalic acid (RC00497)

Pathways
Glucosinolate biosynthesis (map00966)
2-Oxocarboxylic acid metabolism (map01210)

Enzymes
2-(omega-methylthio)alkylmalate dehydratase (EC 4.2.1.170)

Orthologs
3-isopropylmalate/(R)-2-methylmalate dehydratase large subunit (leuC, IPMI-L, K01703): Arabidopsis IIL1; E. coli leuC
3-isopropylmalate/methylthioalkylmalate dehydratase small subunit (MAM-IS, IPMI2, K21359): Arabidopsis IPMI2, IPMI1

Comment
two-step reaction (similar to R10170, R03968+R04001)
